# Enterovirus viral protein genome-linked
KEGG ortholog K25297

Pathways
* Viral genome structure (map03230)
* Viral replication (map03240)
* Virion - Enterovirus (map03263)
